# N-acetyllactosamine synthase
EC 2.4.1.90
Class: Transferases > Glycosyltransferases > Hexosyltransferases
Systematic name: UDP-alpha-D-galactose:N-acetyl-D-glucosamine 4-beta-D-galactosyltransferase
Also called: UDP-galactose---N-acetylglucosamine beta-D-galactosyltransferase; uridine diphosphogalactose-acetylglucosamine galactosyltransferase; beta-1,4-galactosyltransferase; acetyllactosamine synthetase; lactosamine synthase; lactosamine synthetase; lactose synthetase A protein; N-acetyllactosamine synthetase; UDP-galactose N-acetylglucosamine beta-4-galactosyltransferase; UDP-galactose-acetylglucosamine galactosyltransferase; UDP-galactose-N-acetylglucosamine beta-1,4-galactosyltransferase; UDP-galactose-N-acetylglucosamine galactosyltransferase; beta1-4-galactosyltransferase; UDP-Gal:N-acetylglucosamine beta1-4-galactosyltransferase; beta1-4GalT; NAL synthetase; UDP-beta-1,4-galactosyltransferase; Gal-T; UDP-galactose:N-acetylglucosaminide beta1-4-galactosyltransferase; UDPgalactose:N-acetylglucosaminyl(beta1-4)galactosyltransferase; beta-N-acetylglucosaminide beta1-4-galactosyltransferase; UDP-galactose:N-acetyl-D-glucosamine 4-beta-D-galactosyltransferase

Reaction:
UDP-alpha-D-galactose + N-acetyl-D-glucosamine = UDP + N-acetyllactosamine

Reactions in KEGG:
UDP-D-galactose + N-Acetyl-D-glucosamine <=> N-Acetyllactosamine + UDP (R06055)
UDP-alpha-D-galactose + N-Acetyl-D-glucosamine <=> UDP + N-Acetyllactosamine (R01205)

Substrates:
UDP-alpha-D-galactose; N-acetyl-D-glucosamine

Products:
UDP; N-acetyllactosamine

Comment:
The reaction is catalysed by a component of EC 2.4.1.22 (lactose synthase), which is identical with EC 2.4.1.38 (beta-N-acetylglucosaminyl-glycopeptide beta-1,4-galactosyltransferase), and by an enzyme from the Golgi apparatus of animal tissues. Formerly listed also as EC 2.4.1.98.

Orthologs:
beta-1,4-galactosyltransferase 1 (B4GALT1, K07966): human B4GALT1
beta-1,4-galactosyltransferase 3 (B4GALT3, K07968): human B4GALT3
beta-1,4-galactosyltransferase 4 (B4GALT4, K07969): human B4GALT4
beta-1,4-galactosyltransferase 2 (B4GALT2, K07967): human B4GALT2

History:
EC 2.4.1.90 created 1976 (EC 2.4.1.98 created 1980, incorporated 1984)

References:
Deshmukh DS et al. Isolation and characterization of an enriched Golgi fraction from rat brain. Biochim Biophys Acta 542:284-95 (1978) PMID:99178
Helting T and Erbing B. Galactosyltransfer in mouse mastocytoma: purification and properties of N-acetyllactosamine synthetase. Biochim Biophys Acta 293:94-104 (1973) PMID:4631039
Hill RL and Brew K. Lactose synthetase. Adv Enzymol Relat Areas Mol Biol 43:411-90 (1975) PMID:812340
Humphreys-Beher MG. Isolation and characterization of UDP-galactose:N-acetylglucosamine 4 beta-galactosyltransferase activity induced in rat parotid glands treated with isoproterenol. J Biol Chem 259:5797-802 (1984) PMID:6201486
Schachter H et al. Intracellular localization of liver sugar nucleotide glycoprotein glycosyltransferases in a Golgi-rich fraction. J Biol Chem 245:1090-100 (1970) PMID:4392041
